EC 3.5.4.2: adenine deaminase

Other names: adenase; adenine aminase
Class: Hydrolases (EC 3.-.-.-) > Acting on carbon-nitrogen bonds, other than peptide bonds (EC 3.5.-.-) > In cyclic amidines (EC 3.5.4.-)
Reaction catalysed:
- adenine + H2O + H(+) = hypoxanthine + NH4(+)
Rhea reactions: adenine + H2O + H(+) = hypoxanthine + NH4(+) (RHEA:23688)
Cofactors recorded on its proteins: Mn(2+) (148), Zn(2+) (69)

Swiss-Prot proteins (223 in 198 organisms):
- Acinetobacter baylyi (strain ATCC 33305 / BD413 / ADP1): ACIAD1245 (Q6FCU0)
- Agrobacterium fabrum (strain C58 / ATCC 33970) (Agrobacterium tumefaciens (strain C58)): ade1 (Q7CXF0), ade2 (Q7CUX4), Atu0136 (Q8UJ05)
- Albidiferax ferrireducens (strain ATCC BAA-621 / DSM 15236 / T118) (Rhodoferax ferrireducens): Rfer_3297 (Q21T97)
- Archaeoglobus fulgidus (strain ATCC 49558 / DSM 4304 / JCM 9628 / NBRC 100126 / VC-16): ade (O29999)
- Aspergillus fumigatus (strain ATCC MYA-4609 / CBS 101355 / FGSC A1100 / Af293) (Neosartorya fumigata): aah1 (Q4X1Q4)
- Aspergillus nidulans (strain FGSC A4 / ATCC 38163 / CBS 112.46 / NRRL 194 / M139) (Emericella nidulans): aah1 (Q8X1T6)
- Aspergillus oryzae (strain ATCC 42149 / RIB 40) (Yellow koji mold): aah1 (Q2TZN9)
- Azotobacter vinelandii (strain DJ / ATCC BAA-1303): Avin_22300 (C1DGB0)
- Bacillus anthracis: BA_3032 (Q6HX62)
- Bacillus cereus (strain ATCC 14579 / DSM 31 / CCUG 7414 / JCM 2152 / NBRC 15305 / NCIMB 9373 / NCTC 2599 / NRRL B-3711): BC_3012 (Q81BX6)
- Bacillus licheniformis (strain ATCC 14580 / DSM 13 / JCM 2505 / CCUG 7422 / NBRC 12200 / NCIMB 9375 / NCTC 10341 / NRRL NRS-1264 / Gibson 46): ade (Q65K51)
- Bacillus pumilus (strain SAFR-032): ade (A8FCR4)
- Bacillus subtilis (strain 168): adeC (P39761), yerA (O34909)
- Bacillus velezensis (strain DSM 23117 / BGSC 10A6 / LMG 26770 / FZB42) (Bacillus amyloliquefaciens subsp. plantarum): ade (A7Z463)
- Bdellovibrio bacteriovorus (strain ATCC 15356 / DSM 50701 / NCIMB 9529 / HD100): ade (Q6MJY0)
- Bordetella avium (strain 197N): BAV0774 (Q2KWR7)
- Bordetella bronchiseptica (strain ATCC BAA-588 / NCTC 13252 / RB50) (Alcaligenes bronchisepticus): BB1254 (Q7WMY6)
- Bordetella parapertussis (strain 12822 / ATCC BAA-587 / NCTC 13253): BPP1038 (Q7WBG5)
- Borreliella afzelii (strain PKo) (Borrelia afzelii): ade (Q0SLI9)
- Borreliella burgdorferi (strain ATCC 35210 / DSM 4680 / CIP 102532 / B31) (Borrelia burgdorferi): ade (O50821)
- Bradyrhizobium diazoefficiens (strain JCM 10833 / BCRC 13528 / IAM 13628 / NBRC 14792 / USDA 110): ade1 (Q89QG3), ade2 (Q89H53)
- Bradyrhizobium sp. (strain BTAi1 / ATCC BAA-1182): ade (A5EGE2)
- Bradyrhizobium sp. (strain ORS 278): ade1 (A4YQV7), ade2 (A4YXM5)
- Brucella abortus (strain 2308): ade (Q2YKR3)
- Brucella abortus biovar 1 (strain 9-941): ade (Q578E4)
- Brucella anthropi (strain ATCC 49188 / DSM 6882 / CCUG 24695 / JCM 21032 / LMG 3331 / NBRC 15819 / NCTC 12168 / Alc 37) (Ochrobactrum anthropi): ade (A6X5D7)
- Brucella melitensis biotype 1 (strain ATCC 23456 / CCUG 17765 / NCTC 10094 / 16M): ade (Q8YCA5)
- Brucella suis biovar 1 (strain 1330): ade (Q8FW12)
- Campylobacter lari (strain RM2100 / D67 / ATCC BAA-1060): Cla_0004 (B9KE87)
- Candida albicans (strain SC5314 / ATCC MYA-2876) (Yeast): AAH1 (Q59ZB1)
- Candida glabrata (strain ATCC 2001 / BCRC 20586 / JCM 3761 / NBRC 0622 / NRRL Y-65 / CBS 138) (Yeast) (Nakaseomyces glabratus): AAH1 (Q6FP78)
- Carboxydothermus hydrogenoformans (strain ATCC BAA-161 / DSM 6008 / Z-2901): ade1 (Q3AE90), ade2 (Q3AE81)
- Caulobacter vibrioides (strain ATCC 19089 / CIP 103742 / CB 15) (Caulobacter crescentus): CC_3180 (Q9A3M3)
- Caulobacter vibrioides (strain NA1000 / CB15N) (Caulobacter crescentus): CCNA_03284 (B8H3Z4)
- Cenarchaeum symbiosum (strain A): ade (A0RZ37)
- Cereibacter sphaeroides (strain ATCC 17023 / DSM 158 / JCM 6121 / CCUG 31486 / LMG 2827 / NBRC 12203 / NCIMB 8253 / ATH 2.4.1.) (Rhodobacter sphaeroides): ade (Q3IZ66)
- Cereibacter sphaeroides (strain ATCC 17025 / ATH 2.4.3) (Rhodobacter sphaeroides): ade (A4WP35)
- Cereibacter sphaeroides (strain ATCC 17029 / ATH 2.4.9) (Rhodobacter sphaeroides): ade (A3PN31)
- Cereibacter sphaeroides (strain KD131 / KCTC 12085) (Rhodobacter sphaeroides): ade (B9KND1)
- Chelativorans sp. (strain BNC1): ade (Q11JE6), Meso_3659 (Q11C48)
- Chlorobium luteolum (strain DSM 273 / BCRC 81028 / 2530) (Pelodictyon luteolum): Plut_1524 (Q3B2Q0)
- Chlorobium phaeobacteroides (strain BS1): Cphamn1_1745 (B3EL75)
- Clostridium acetobutylicum (strain ATCC 824 / DSM 792 / JCM 1419 / IAM 19013 / LMG 5710 / NBRC 13948 / NRRL B-527 / VKM B-1787 / 2291 / W): ade (Q97KN0)
- Clostridium botulinum (strain 657 / Type Ba4): ade (C3KZB6)
- Clostridium botulinum (strain ATCC 19397 / Type A): ade (A7FQU9)
- Clostridium botulinum (strain Alaska E43 / Type E3): ade (B2V525)
- Clostridium botulinum (strain Eklund 17B / Type B): ade (B2TJH6)
- Clostridium botulinum (strain Langeland / NCTC 10281 / Type F): ade (A7GA53)
- Clostridium botulinum (strain Loch Maree / Type A3): ade (B1KTS4)
- Clostridium perfringens (strain 13 / Type A): ade (Q8XKX4)
- Clostridium perfringens (strain ATCC 13124 / DSM 756 / JCM 1290 / NCIMB 6125 / NCTC 8237 / Type A): ade (Q0TR21)
- Crocosphaera subtropica (strain ATCC 51142 / BH68) (Cyanothece sp. (strain ATCC 51142)): cce_0747 (B1WR40)
- Cupriavidus metallidurans (strain ATCC 43123 / DSM 2839 / NBRC 102507 / CH34) (Ralstonia metallidurans): Rmet_0890 (Q1LQ00)
- Cupriavidus necator (strain ATCC 17699 / DSM 428 / KCTC 22496 / NCIMB 10442 / H16 / Stanier 337) (Ralstonia eutropha): H16_A1014 (Q0KCW5)
- Cupriavidus pinatubonensis (strain JMP 134 / LMG 1197) (Cupriavidus necator (strain JMP 134)): Reut_A2428 (Q46YJ3)
- Cupriavidus taiwanensis (strain DSM 17343 / BCRC 17206 / CCUG 44338 / CIP 107171 / LMG 19424 / R1) (Ralstonia taiwanensis (strain LMG 19424)): RALTA_A0998 (B3R3T1)
- Dehalococcoides mccartyi (strain ATCC BAA-2100 / JCM 16839 / KCTC 5957 / BAV1): ade (A5FR71)
- Dehalococcoides mccartyi (strain ATCC BAA-2266 / KCTC 15142 / 195) (Dehalococcoides ethenogenes (strain 195)): ade (Q3Z8C6)
- Dehalococcoides mccartyi (strain CBDB1): ade (Q3ZXH1)
- Deinococcus deserti (strain DSM 17065 / CIP 109153 / LMG 22923 / VCD115): ade (C1CZZ4)
- Deinococcus geothermalis (strain DSM 11300 / CIP 105573 / AG-3a): ade (Q1J1B1)
- Deinococcus radiodurans (strain ATCC 13939 / DSM 20539 / JCM 16871 / CCUG 27074 / LMG 4051 / NBRC 15346 / NCIMB 9279 / VKM B-1422 / R1): ade (Q9RYP0)
- Desulfatibacillum aliphaticivorans: ade (B8FLT9)
- Desulfitobacterium hafniense (strain DSM 10664 / DCB-2): ade (B8FPU4)
- Desulfitobacterium hafniense (strain Y51): ade (Q24R88)
- Desulforamulus reducens (strain ATCC BAA-1160 / DSM 100696 / MI-1) (Desulfotomaculum reducens): ade (A4J872)
- Desulfotalea psychrophila (strain LSv54 / DSM 12343): ade1 (Q6ANH2), ade2 (Q6ANH1)
- Ectopseudomonas mendocina (strain ymp) (Pseudomonas mendocina): Pmen_3706 (A4XYN8)
- Edwardsiella ictaluri (strain 93-146): ade (C5BF52)
- Enterococcus faecalis (strain ATCC 700802 / V583): ade (Q835Z6)
- Escherichia coli (strain 55989 / EAEC): ade (B7L789)
- Escherichia coli (strain ATCC 8739 / DSM 1576 / NBRC 3972 / NCIMB 8545 / WDCM 00012 / Crooks): ade (B1IYS4)
- Escherichia coli (strain K12 / DH10B): ade (B1X998)
- Escherichia coli (strain K12 / MC4100 / BW2952): ade (C4ZXQ7)
- Escherichia coli (strain K12): ade (P31441)
- Escherichia coli (strain SE11): ade (B6I3P6)
- Escherichia coli (strain SMS-3-5 / SECEC): ade (B1LKZ0)
- Escherichia coli (strain UTI89 / UPEC): ade (Q1R4R6)
- Escherichia coli O139:H28 (strain E24377A / ETEC): ade (A7ZTM0)
- Escherichia coli O157:H7: ade (Q7A9L5)
- Escherichia coli O157:H7 (strain EC4115 / EHEC): ade (B5YX72)
- Escherichia coli O17:K52:H18 (strain UMN026 / ExPEC): ade (B7NEX9)
- Escherichia coli O1:K1 / APEC: ade (A1AHK5)
- Escherichia coli O45:K1 (strain S88 / ExPEC): ade (B7MFN5)
- Escherichia coli O6:H1 (strain CFT073 / ATCC 700928 / UPEC): ade (Q8FBX7)
- Escherichia coli O6:K15:H31 (strain 536 / UPEC): ade (Q0TB37)
- Escherichia coli O7:K1 (strain IAI39 / ExPEC): ade (B7NQW3)
- Escherichia coli O8 (strain IAI1): ade (B7M4F2)
- Escherichia coli O81 (strain ED1a): ade (B7N1X4)
- Escherichia coli O9:H4 (strain HS): ade (A8A6C8)
- Escherichia fergusonii (strain ATCC 35469 / DSM 13698 / CCUG 18766 / IAM 14443 / JCM 21226 / LMG 7866 / NBRC 102419 / NCTC 12128 / CDC 0568-73): ade (B7LK09)
- Flavobacterium psychrophilum (strain ATCC 49511 / DSM 21280 / CIP 103535 / JIP02/86): ade (A6GYI0)
- Geobacillus kaustophilus (strain HTA426): ade (Q5KY53)
- Geotalea uraniireducens (strain Rf4) (Geobacter uraniireducens): Gura_2399 (A5G460)
- Gibberella zeae (strain ATCC MYA-4620 / CBS 123657 / FGSC 9075 / NRRL 31084 / PH-1) (Wheat head blight fungus) (Fusarium graminearum): AAH1 (Q4IMJ1)
- Gillisella ampelina (strain ATCC BAA-846 / DSM 112012 / S4) (Agrobacterium vitis): Avi_0230 (B9JYP8)
- Gluconobacter oxydans (strain 621H) (Gluconobacter suboxydans): ade (Q5FQ87)
- Hahella chejuensis (strain KCTC 2396): HCH_01503 (Q2SLW3)
- Halalkalibacterium halodurans (strain ATCC BAA-125 / DSM 18197 / FERM 7344 / JCM 9153 / C-125) (Bacillus halodurans): ade (Q9KF46), BH0637 (Q9KF49)
- Jannaschia sp. (strain CCS1): ade1 (Q28VK7), ade2 (Q28MB2)
- Klebsiella pneumoniae subsp. pneumoniae (strain ATCC 700721 / MGH 78578): ade (A6TBK1)
- Klebsiella variicola (strain 342) (Klebsiella pneumoniae): ade (B5XP95)
- Kluyveromyces lactis (strain ATCC 8585 / CBS 2359 / DSM 70799 / NBRC 1267 / NRRL Y-1140 / WM37) (Yeast) (Candida sphaerica): AAH1 (Q6CM42)
- Kosmotoga olearia (strain ATCC BAA-1733 / DSM 21960 / TBF 19.5.1): ade (C5CI63)
- Lactiplantibacillus plantarum (strain ATCC BAA-793 / NCIMB 8826 / WCFS1) (Lactobacillus plantarum): ade (Q88SR1)
- Lactobacillus delbrueckii subsp. bulgaricus (strain ATCC 11842 / DSM 20081 / BCRC 10696 / JCM 1002 / NBRC 13953 / NCIMB 11778 / NCTC 12712 / WDCM 00102 / Lb 14): ade (Q1G825)
- Latilactobacillus sakei subsp. sakei (strain 23K) (Lactobacillus sakei subsp. sakei): ade1 (Q38ZJ0), ade2 (Q38V07)
- Leuconostoc citreum (strain KM20): ade (B1MY57)
- Leuconostoc mesenteroides subsp. mesenteroides (strain ATCC 8293 / DSM 20343 / BCRC 11652 / CCM 1803 / JCM 6124 / NCDO 523 / NBRC 100496 / NCIMB 8023 / NCTC 12954 / NRRL B-1118 / 37Y): ade (Q03YC9)
- Ligilactobacillus salivarius (strain UCC118) (Lactobacillus salivarius): ade (Q1WTM3)
- Listeria innocua serovar 6a (strain ATCC BAA-680 / CLIP 11262): ade (Q92AR6)
- Listeria monocytogenes serotype 4b (strain F2365): ade (Q71YS6)
- Listeria monocytogenes serovar 1/2a (strain ATCC BAA-679 / EGD-e): ade (Q8Y6E5)
- Listeria welshimeri serovar 6b (strain ATCC 35897 / DSM 20650 / CCUG 15529 / CIP 8149 / NCTC 11857 / SLCC 5334 / V8): ade (A0AJJ5)
- Lysinibacillus sphaericus (strain C3-41): ade (B1HR71)
- Marinomonas sp. (strain MWYL1): Mmwyl1_1922 (A6VWL7)
- Mesorhizobium japonicum (strain LMG 29417 / CECT 9101 / MAFF 303099) (Mesorhizobium loti (strain MAFF 303099)): ade (Q98NF9), mll3163 (Q98GV2)
- Methanobrevibacter smithii (strain ATCC 35061 / DSM 861 / OCM 144 / PS): ade (A5ULK1)
- Methanocaldococcus jannaschii (strain ATCC 43067 / DSM 2661 / JAL-1 / JCM 10045 / NBRC 100440) (Methanococcus jannaschii): ade (Q58854)
- Methanococcoides burtonii (strain DSM 6242 / NBRC 107633 / OCM 468 / ACE-M): ade (Q12XX8)
- Methanococcus aeolicus (strain ATCC BAA-1280 / DSM 17508 / OCM 812 / Nankai-3): ade (A6UVJ0)
- Methanoculleus marisnigri (strain ATCC 35101 / DSM 1498 / JR1): ade (A3CVR8)
- Methanopyrus kandleri (strain AV19 / DSM 6324 / JCM 9639 / NBRC 100938): ade (Q8TX47)
- Methanoregula boonei (strain DSM 21154 / JCM 14090 / 6A8): ade (A7I8N1)
- Methanosarcina acetivorans (strain ATCC 35395 / DSM 2834 / JCM 12185 / C2A): ade (Q8TNH5)
- Methanosarcina barkeri (strain Fusaro / DSM 804): ade (Q466H2)
- Methanosarcina mazei (strain ATCC BAA-159 / DSM 3647 / Goe1 / Go1 / JCM 11833 / OCM 88) (Methanosarcina frisia): ade (Q8PT13)
- Methanosphaera stadtmanae (strain ATCC 43021 / DSM 3091 / JCM 11832 / MCB-3): ade (Q2NER8)
- Methanothermobacter thermautotrophicus (strain ATCC 29096 / DSM 1053 / JCM 10044 / NBRC 100330 / Delta H) (Methanobacterium thermoautotrophicum): ade (O26952)
- Methanothrix thermoacetophila (strain DSM 6194 / JCM 14653 / NBRC 101360 / PT) (Methanosaeta thermophila): ade (A0B6I9)
- Methylobacterium nodulans (strain LMG 21967 / CNCM I-2342 / ORS 2060): ade (B8IB34)
- Methylobacterium sp. (strain 4-46): ade (B0UDG6)
- Moorella thermoacetica (strain ATCC 39073 / JCM 9320): ade (Q2RL95)
- Nitratidesulfovibrio vulgaris (strain ATCC 29579 / DSM 644 / CCUG 34227 / NCIMB 8303 / VKM B-1760 / Hildenborough) (Desulfovibrio vulgaris): ade (Q72EX7)
- Nitratidesulfovibrio vulgaris (strain DP4) (Desulfovibrio vulgaris): ade (A1VGE5)
- Oceanobacillus iheyensis (strain DSM 14371 / CIP 107618 / JCM 11309 / KCTC 3954 / HTE831): ade (Q8CUS7), OB0751 (Q8ES91)
- Oenococcus oeni (strain ATCC BAA-331 / PSU-1): ade1 (Q04HC1), ade2 (Q04DZ9)
- Oleidesulfovibrio alaskensis (strain ATCC BAA-1058 / DSM 17464 / G20) (Desulfovibrio alaskensis): ade (Q317F9)
- Parabacteroides distasonis (strain ATCC 8503 / DSM 20701 / CIP 104284 / JCM 5825 / NCTC 11152): ade (A6LG60)
- Paraburkholderia phytofirmans (strain DSM 17436 / LMG 22146 / PsJN) (Burkholderia phytofirmans): Bphyt_3044 (B2T672)
- Paraburkholderia xenovorans (strain LB400): Bxeno_A3461 (Q13V90)
- Paracoccus denitrificans (strain Pd 1222): ade (A1B5X6)
- Petrotoga mobilis (strain DSM 10674 / SJ95): ade (A9BIU9)
- Picrophilus torridus (strain ATCC 700027 / DSM 9790 / JCM 10055 / NBRC 100828 / KAW 2/3): PTO1085 (Q6L032)
- Pseudomonas aeruginosa (strain ATCC 15692 / DSM 22644 / CIP 104116 / JCM 14847 / LMG 12228 / 1C / PRS 101 / PAO1): PA0148 (Q9I6Y4)
- Pseudomonas aeruginosa (strain LESB58): PLES_01491 (B7V265)
- Pseudomonas aeruginosa (strain UCBPP-PA14): PA14_01830 (Q02UT0)
- Pseudomonas entomophila (strain DSM 28517 / CCUG 61470 / CECT 7985 / L48): PSEEN0674 (Q1IFE4)
- Pseudomonas fluorescens (strain ATCC BAA-477 / NRRL B-23932 / Pf-5): PFL_0719 (Q4KIS2)
- Pseudomonas fluorescens (strain Pf0-1): Pfl01_0671 (Q3KIJ1)
- Pseudomonas fluorescens (strain SBW25): PFLU_0667 (C3K8W2)
- Pseudomonas paraeruginosa (strain DSM 24068 / PA7) (Pseudomonas aeruginosa (strain PA7)): PSPA7_0226 (A6UXT7)
- Pseudomonas putida (strain ATCC 47054 / DSM 6125 / CFBP 8728 / NCIMB 11950 / KT2440): PP_0591 (Q88QA3)
- Pseudomonas putida (strain GB-1): PputGB1_0636 (B0KLE3)
- Pseudomonas putida (strain W619): PputW619_4572 (B1JFB0)
- Pseudomonas savastanoi pv. phaseolicola (strain 1448A / Race 6) (Pseudomonas syringae pv. phaseolicola (strain 1448A / Race 6)): PSPPH_4636 (Q48D01)
- Pseudomonas syringae pv. syringae (strain B728a): Psyr_0661 (Q4ZYP1)
- Pseudomonas syringae pv. tomato (strain ATCC BAA-871 / DC3000): PSPTO_0757 (Q889J2)
- Psychrobacter cryohalolentis (strain ATCC BAA-1226 / DSM 17306 / VKM B-2378 / K5): Pcryo_0456 (Q1QDL4)
- Ralstonia nicotianae (strain ATCC BAA-1114 / GMI1000) (Ralstonia solanacearum): RSc2098 (Q8XXL5)
- Ralstonia pickettii (strain 12J): Rpic_2249 (B2U7U6)
- Rhizobium etli (strain ATCC 51251 / DSM 11541 / JCM 21823 / NBRC 15573 / CFN 42): ade1 (Q2K5M6), ade2 (Q2K4Q9), RHE_CH00197 (Q2KDR5)
- Rhizobium etli (strain CIAT 652): RHECIAT_CH0000242 (B3PXN1)
- Rhizobium johnstonii (strain DSM 114642 / LMG 32736 / 3841) (Rhizobium leguminosarum bv. viciae): ade1 (Q1MDE8), ade2 (Q1MCF8), ade3 (Q1M901), RL0206 (Q1MMV7)
- Rhizobium leguminosarum bv. trifolii (strain WSM2304): Rleg2_4180 (B5ZXI3)
- Rhizobium meliloti (strain 1021) (Ensifer meliloti) (Sinorhizobium meliloti): ade1 (Q92N33), ade2 (Q92VC6), ade3 (Q92YE2), ade4 (Q92YE0), R00132 (Q92T48)
- Rhizobium rhizogenes (strain K84 / ATCC BAA-868) (Agrobacterium radiobacter): Arad_0352 (B9J6V8)
- Rhodopseudomonas palustris (strain BisB18): RPC_4230 (Q20YN2)
- Rhodospirillum rubrum (strain ATCC 11170 / ATH 1.1.1 / DSM 467 / LMG 4362 / NCIMB 8255 / S1): Rru_A0766 (Q2RWC5)
- Roseobacter denitrificans (strain ATCC 33942 / OCh 114) (Erythrobacter sp. (strain OCh 114)) (Roseobacter denitrificans): ade (Q16CI8)
- Rubrobacter xylanophilus (strain DSM 9941 / JCM 11954 / NBRC 16129 / PRD-1): ade (Q1AZ25)
- Ruegeria pomeroyi (strain ATCC 700808 / DSM 15171 / DSS-3) (Silicibacter pomeroyi): ade (Q5LM18)
- Ruegeria sp. (strain TM1040) (Silicibacter sp.): ade (Q1GCT5)
- Saccharomyces cerevisiae (strain ATCC 204508 / S288c) (Baker's yeast): AAH1 (P53909)
- Salinibacter ruber (strain DSM 13855 / M31): ade (Q2S006)
- Schizosaccharomyces pombe (strain 972 / ATCC 24843) (Fission yeast): dea2 (Q9P6I7)
- Serratia proteamaculans (strain 568): ade (A8GAT0)
- Shewanella halifaxensis (strain HAW-EB4): ade (B0TMM7)
- Shigella boydii serotype 4 (strain Sb227): ade (Q31US8)
- Shigella dysenteriae serotype 1 (strain Sd197): ade (Q329F0)
- Shigella flexneri: ade (Q7BZ90)
- Shigella flexneri serotype 5b (strain 8401): ade (Q0SYL1)
- Shigella sonnei (strain Ss046): ade (Q3YWE3)
- Shouchella clausii (strain KSM-K16) (Alkalihalobacillus clausii): ade1 (Q5WJ39), ade2 (Q5WD17)
- Sinorhizobium fredii (strain NBRC 101917 / NGR234): ade (C3MG57), NGR_c34590 (C3MBH4)
- Sinorhizobium medicae (strain WSM419) (Ensifer medicae): Smed_3344 (A6UET5)
- Sphingopyxis alaskensis (strain DSM 13593 / LMG 18877 / RB2256) (Sphingomonas alaskensis): Sala_2009 (Q1GRK2)
- Staphylothermus marinus (strain ATCC 43588 / DSM 3639 / JCM 9404 / F1): ade (A3DLI4)
- Streptomyces coelicolor (strain ATCC BAA-471 / A3(2) / M145): SCO2546 (Q9RDE5)
- Stutzerimonas stutzeri (strain A1501) (Pseudomonas stutzeri): PST_3608 (A4VQI5)
- Sulfurovum sp. (strain NBC37-1): ade (A6Q8K5)
- Syntrophobacter fumaroxidans (strain DSM 10017 / MPOB): ade (A0LFB5)
- Thermosipho africanus (strain TCF52B): ade (B7IEM2)
- Thermosipho melanesiensis (strain DSM 12029 / CIP 104789 / BI429): ade (A6LNR9)
- Trichlorobacter lovleyi (strain ATCC BAA-1151 / DSM 17278 / SZ) (Geobacter lovleyi): Glov_1001 (B3E600)
- Vibrio parahaemolyticus serotype O3:K6 (strain RIMD 2210633): VPA1292 (Q87GM3)
- Wolinella succinogenes (strain ATCC 29543 / DSM 1740 / CCUG 13145 / JCM 31913 / LMG 7466 / NCTC 11488 / FDC 602W) (Vibrio succinogenes): WS0737 (Q7M9R5)
- Zymomonas mobilis subsp. mobilis (strain ATCC 31821 / ZM4 / CP4): ZMO0971 (Q5NNW5)
